Curated chemical-gene interactions, Comparative Toxicogenomics Database
Organism: Homo sapiens

The compound results in decreased activity of protein:
- SLC5A2 (PMID 21128592)

Compound: dapagliflozin (MeSH C529054)
